Relations of Homo sapiens HS6ST3 in Comparative Toxicogenomics Database, through Pathway Commons
Gene-to-gene relations here were derived automatically, often by joining two papers through a shared chemical. They need not mean that one gene acts on the other.

HS6ST3 has its expression controlled by NOG [PMID 27188386].
HS6ST3 is affected by (+)-catechin [PMID 24763279]; Aflatoxin B2 alpha [PMID 30157460]; Lasiocarpine [PMID 32234424, 35690182]; N-Nitrosopyrrolidine [PMID 32234424, 35690182]; O-methyleugenol [PMID 32234424, 35690182]; aflatoxin B1 [PMID 27153756, 30157460, 32234424, 35690182]; all-trans-retinoic acid [PMID 21934132]; benzo[a]pyrene [PMID 21714911, 27901495, 30157460, 32234424, 35690182]; cisplatin [PMID 21603599]; dorsomorphin [PMID 27188386]; entinostat [PMID 27188386]; methotrexate [PMID 24449571]; nickel atom [PMID 25583101]; permethrin [PMID 37047231]; sunitinib [PMID 31533062]; valproic acid [PMID 23179753, 24383497, 25979313, 26272509, 27188386, 28001369 and 1 more].